Curated chemical-gene interactions, Comparative Toxicogenomics Database
Organism: Homo sapiens

The compound results in decreased expression of protein:
- BRAF, CDKN1A (PMID 38423379)

The compound results in decreased expression of mRNA mutant form:
- KRAS, TP53 (PMID 38423379)

The compound results in increased expression of protein mutant form:
- KRAS, TP53 (PMID 38423379)

The compound results in increased expression of mRNA:
- BAX (PMID 38423379)

The compound results in decreased expression of mRNA:
- BRAF (PMID 38423379)

The compound results in decreased expression of protein mutant form:
- PIK3CA (PMID 38423379)

The compound results in increased expression of mRNA mutant form:
- PIK3CA (PMID 38423379)

Interactions in context:
- [TP53 protein mutant form affects the susceptibility to the compound] which affects the expression of BAX mRNA (PMID 38423379)
- [KRAS protein mutant form affects the susceptibility to the compound] which affects the expression of BRAF protein (PMID 38423379)
- KRAS protein mutant form affects the susceptibility to the compound (PMID 38423379)
- [KRAS protein mutant form affects the susceptibility to the compound] which affects the expression of PIK3CA protein mutant form (PMID 38423379)
- TP53 protein mutant form affects the susceptibility to the compound (PMID 38423379)

Effects on cell and tissue processes:
- [KRAS protein mutant form affects the susceptibility to the compound] which affects apoptotic process, in HCT116 Cells (PMID 38423379)
- the compound results in increased apoptotic process, in HCT116 Cells (PMID 38423379)
- the compound results in increased apoptotic process, in HT29 Cells (PMID 38423379)
- [TP53 protein mutant form affects the susceptibility to the compound] which affects apoptotic process, in HT29 Cells (PMID 38423379)
- the compound results in increased bleb assembly, in HCT116 Cells (PMID 38423379)
- the compound results in increased bleb assembly, in HT29 Cells (PMID 38423379)
- the compound results in decreased cell population proliferation, in HCT116 Cells (PMID 38423379)
- the compound results in decreased cell population proliferation, in HT29 Cells (PMID 38423379)
- [KRAS protein mutant form affects the susceptibility to the compound] which affects mitotic cell cycle process, in HCT116 Cells (PMID 38423379)
- the compound affects mitotic cell cycle process, in HCT116 Cells (PMID 38423379)
- the compound affects mitotic cell cycle process, in HT29 Cells (PMID 38423379)
- [the compound affects mitotic cell cycle process] which results in increased mitotic G1 phase, in HCT116 Cells (PMID 38423379)
- [the compound affects mitotic cell cycle process] which results in increased mitotic G1 phase, in HT29 Cells (PMID 38423379)
- [TP53 protein mutant form affects the susceptibility to the compound] which affects mitotic cell cycle process, in HT29 Cells (PMID 38423379)

Compound: morindone (MeSH C575654)
